# ADH1C
Organism: Homo sapiens
Identifier: P00326
Protein name: Alcohol dehydrogenase 1C

Regulation collected from pathway and interaction resources:
1. CEBPA (CCAAT/enhancer-binding protein alpha) induces transcription of ADH1C [ExTRI, NTNU.Curated; PMID 1620113]
2. SREBF1 (Sterol regulatory element-binding protein 1) induces transcription of ADH1C [ExTRI, NTNU.Curated; PMID 15123720]
3. Small molecules without a cited paper, each acts on ADH1C: 444795 [CancerDrugsDB]
4. Binding partners, no direction known: ADH1C [HINT, HPRD; PMID 11274460, 15449945, 1896463, 8201622]

Intercellular roles and location: intracellular